MNXR196006: shikimate O-hydroxycinnamoyltransferase

Reaction: caffeoyl-CoA (MNXM1369520) + shikimate (MNXM602) = 4 H(+) (MNXM1) + 5-O-[(E)-caffeoyl]-shikimate (MNXM4499) + CoA (MNXM727276)
Mass and charge balanced.
Compounds:
- caffeoyl-CoA (MNXM1369520; chebi:15518), C30H42N7O19P3S, charge 0, SMILES CC(C)(COP(=O)(O)OP(=O)(O)OC[C@H]1O[C@@H](N2C=NC3=C2N=CN=C3N)[C@H](O)[C@@H]1OP(=O)(O)O)[C@@H](O)C(=O)NCCC(=O)NCCSC(=O)C=CC1=CC=C(O)C(O)=C1
- shikimate (MNXM602; chebi:36208), C7H9O5, charge -1, SMILES O=C([O-])C1=C[C@@H](O)[C@@H](O)[C@H](O)C1
- H(+) (MNXM1; mnx:PROTON), H, charge 1, SMILES [H+]
- 5-O-[(E)-caffeoyl]-shikimate (MNXM4499; chebi:91005), C16H15O8, charge -1, SMILES O=C(/C=C/C1=CC=C(O)C(O)=C1)O[C@@H]1CC(C(=O)[O-])=C[C@@H](O)[C@H]1O
- CoA (MNXM727276; chebi:57287), C21H32N7O16P3S, charge -4, SMILES CC(C)(COP(=O)([O-])OP(=O)([O-])OC[C@H]1O[C@@H](N2C=NC3=C2N=CN=C3N)[C@H](O)[C@@H]1OP(=O)([O-])[O-])[C@@H](O)C(=O)NCCC(=O)NCCS
EC numbers: 2.3.1.133 (shikimate O-hydroxycinnamoyltransferase)

The same reaction in each source database:
- SABIO-RK 15620: Caffeoyl-CoA + Shikimate = Coenzyme A + 5-O-Caffeoylshikimic acid
